2-deoxy-D-ribose 1-phosphate degradation in Staphylococcus saprophyticus subsp. saprophyticus (strain ATCC 15305 / DSM 20229 / NCIMB 8711 / NCTC 7292 / S-41)

Class: Carbohydrate degradation

Sub-pathway: D-glyceraldehyde 3-phosphate and acetaldehyde from 2-deoxy-alpha-D-ribose 1-phosphate
Step 1 of 2: Phosphopentomutase, gene deoB (SSP0749), UniProt Q49Z82, EC 5.4.2.7
  2-deoxy-alpha-D-ribose 1-phosphate = 2-deoxy-D-ribose 5-phosphate [RHEA:27658]
  alpha-D-ribose 1-phosphate = D-ribose 5-phosphate [RHEA:18793]
  Cofactors: Mn(2+)
  Location: Cytoplasm
  Evidence for the pathway: by sequence model
Step 2 of 2: Deoxyribose-phosphate aldolase, gene deoC (SSP0747), UniProt Q49Z84, EC 4.1.2.4
  2-deoxy-D-ribose 5-phosphate = D-glyceraldehyde 3-phosphate + acetaldehyde [RHEA:12821]
  Location: Cytoplasm
  Function: Catalyzes a reversible aldol reaction between acetaldehyde and D-glyceraldehyde 3-phosphate to generate 2-deoxy-D-ribose 5-phosphate.
  Evidence for the pathway: by sequence model
